The participation of MCP-1, TNFA, MMP-9, E-cadherin, and Beta-catenin in macrophage fusion
Lack of TNF-α–Induced MMP-9 Production and Abnormal E-Cadherin Redistribution Associated with Compromised Fusion in MCP-1–Null Macrophages. Eleni A. Skokos, et al. Am J Pathol. 2011 May;178(5):2311-2321. PMC3081180, F7

Model for the participation of MCP-1, TNF-α, MMP-9, E-cadherin, and β-catenin in macrophage fusion. IL-4 induces activation of at least two pathways including the JAK/STAT pathway (JAK1/JAK3 and STAT6), leading to induction of E-cadherin, β-catenin, MCP-1, TNF-α, and MMP-9. Studies in DAP12-null macrophages suggest that DAP12 signaling is essential for programming macrophages into a fusion-competent state. MCP-1–null macrophages are deficient in cytoskeletal remodeling and have low levels of TNF-α and MMP-9 but induce E-cadherin and β-catenin normally. This implies that part of the JAK/STAT pathway is intact in MCP-1–null cells and that at least two divergent pathways are involved in fusion. Addition of TNF-α to MCP-1–null macrophages in a fusion experiment induces MMP-9 expression and restores the fusion defect. It is suggested that a link between the two pathways exists based on the effects of MCP-1 and MMP-9 deficiency on the subcellular localization of E-cadherin and β-catenin.

Possible Homo sapiens genes, matched automatically to the figure's text: IL4R, CDH1, CCR2, TNF, MMP9
